Recruitment of Atg9 vesicles to the PAS by the Atg13 HORMA domain
Atg13 HORMA domain recruits Atg9 vesicles during autophagosome formation. Sho W. Suzuki, et al. Proc Natl Acad Sci U S A. 2015 Mar 17;112(11):3350-3355. PMC4371973, Fig. 4

Recruitment of Atg9 vesicles to the PAS by the Atg13 HORMA domain. (A) Two distinct regions of Atg13 play two crucial roles at the initiation of autophagosome formation. In the first step in PAS formation, Atg13 is dephosphorylated rapidly in response to starvation, promoting the interaction with Atg1 and Atg17 and leading to the formation of the PAS scaffold via the C-terminal disordered region. (The N-terminal HORMA domain is not required for this step.) In the second step, Atg13 interacts with Atg9 via its N-terminal HORMA domain to recruit Atg9 vesicles to the PAS. (B) Atg9 vesicle recruitment is mediated by two different molecules depending on nutrient conditions. Under nutrient-rich conditions, Atg11 recruits Atg9 vesicles for the Cvt pathway. Under starvation conditions, Atg9 vesicles are recruited to the PAS via the interaction with the Atg13 HORMA domain.
